Kinetic measurements of one enzymatic reaction
Drosophila melanogaster: enzyme, sll (Q9VEI3). Source: Molecular cloning and identification of 3'-phosphoadenosine 5'-phosphosulfate transporter (PMID 12716889).
  forward direction; recombinant; 30 °C; concentration(3'-Phosphoadenylyl sulfate) 0 to 2e-06 M, Km(3'-Phosphoadenylyl sulfate) 1.2e-06 M, concentration(unknown compound) 2 mg/ml
Drosophila melanogaster: enzyme, Papst2 (Q9VVD9). Source: Identification and characterization of a novel Drosophila 3'-phosphoadenosine 5'-phosphosulfate transporter (PMID 16873373).
  forward direction; recombinant; pH 7.5, 30 °C; concentration(unknown compound) 2 mg/ml, Km(3'-Phosphoadenylyl sulfate) 2.3e-06 M, concentration(3'-Phosphoadenylyl sulfate) 0 to 5e-06 M
Homo sapiens: enzyme, SLC35B2 (Q8TB61). Source: Molecular cloning and identification of 3'-phosphoadenosine 5'-phosphosulfate transporter (PMID 12716889).
  forward direction; tissue colon; recombinant; 30 °C; concentration(3'-Phosphoadenylyl sulfate) 0 to 2e-06 M, concentration(unknown compound) 2 mg/ml, Km(3'-Phosphoadenylyl sulfate) 8e-07 M
Homo sapiens: enzyme, SLC35B3 (Q9H1N7). Source: Molecular cloning and characterization of a novel 3'-phosphoadenosine 5'-phosphosulfate transporter, PAPST2 (PMID 16492677).
  forward direction; tissue colon; recombinant; 30 °C; Km(3'-Phosphoadenylyl sulfate) 2.2e-06 M, concentration(unknown compound) 2 mg/ml, concentration(3'-Phosphoadenylyl sulfate) 0 to 5e-06 M

Reaction: 3'-Phosphoadenylyl sulfate <-> 3'-Phosphoadenylyl sulfate (SABIO-RK)